MNXR117679: reaction in the MetaNetX namespace

Reaction: [(4S)-4-(5,5-dimethylcyclohex-1-en-1-yl)-cyclohex-1-en-1-yl]methanol (MNXM10484) + an oxidized flavin (MNXM729100) + H2O (WATER) = (S)-beta-macrocarpene (MNXM4209) + a reduced flavin (MNXM728238) + O2 (MNXM735438)
Not balanced or not checked.

The same reaction in each source database:
- MetaCyc RXN-12656: (S)-beta-macrocarpene + a reduced [NADPH-hemoprotein reductase] + dioxygen => [(4S)-4-(5,5-dimethylcyclohex-1-en-1-yl)-cyclohex-1-en-1-yl] methanol + an oxidized [NADPH-hemoprotein reductase] + H2O
